# mtDNA modifications

Organism: Mus musculus
Source: MitoCarta3.0 (Rath et al. 2021, PMID:33174596)

Members (1):
- Mettl4 (methyltransferase 4, N6-adenosine): (matrix)

Parent terms: is a mtDNA maintenance
